Regulon: PaaR regulon
Species: Streptomyces avermitilis MA-4680
Database: RegPrecise 3
Biological process: Phenylacetic acid degradation
Effector: Phenylacetyl-CoA
Regulator family: TetR
Regulator locus tag: SAV_4360
Regulog: PaaR - Streptomycetaceae
Regulator type: Transcription factor
Regulation mode: repressor
Size: 12 genes in 5 operons
Method: comparative genomics reconstruction; positions are relative to the first gene's start codon

Regulated operons:
- paaK. Site: GGCTACCGAATGATCGGTCGCC at -56 (score 5). Genes: paaK (SAV_1257): Phenylacetate-coenzyme A ligase (EC 6.2.1.30).
- paaA-paaB-paaC-paaD-paaE. Site: ACCGAACGATCGGTCGGTCGGT at -48 (score 5.8). Genes: paaA (SAV_4354): Phenylacetate-CoA oxygenase, PaaA subunit; paaB (SAV_4353): Phenylacetate-CoA oxygenase, PaaB subunit; paaC (SAV_4352): Phenylacetate-CoA oxygenase, PaaC subunit; paaD (SAV_4351): Phenylacetate-CoA oxygenase, PaaD subunit; paaE (SAV_4350): Phenylacetate-CoA oxygenase, PaaE subunit.
- paaZ. Site: CCCGACCGATCGTTCGGTTACT at -96 (score 5.8). Genes: paaZ (SAV_4358): Aldehyde dehydrogenase (EC 1.2.1.3), PaaZ.
- bkdA-bkdB-bkdC. Site: GACGACCGAACAATCGGTAGGT at -77 (score 5.6). Genes: bkdA (SAV_4362): Branched-chain alpha-keto acid dehydrogenase, E1 component, alpha subunit (EC 1.2.4.4); bkdB (SAV_4363): Branched-chain alpha-keto acid dehydrogenase, E1 component, beta subunit (EC 1.2.4.4); bkdC (SAV_4364): Dihydrolipoamide acyltransferase component of branched-chain alpha-keto acid dehydrogenase complex (EC 2.3.1.168).
- paaH-paaR. Site: AGTAACCGAACGATCGGTCGGG at -74 (score 5.8). Genes: paaH (SAV_4359): 3-hydroxybutyryl-CoA dehydrogenase (EC 1.1.1.157); paaR (SAV_4360): Transcriptional regulator of phenylacetic acid degradation, TetR family.
